# tRNA (uracil-O(2)-)-methyltransferase (TRM44, YPL030W, UniProt Q02648); also called tRNA(M-2-U44)-methyltransferase

Organism: Saccharomyces cerevisiae S288C
EC: 2.1.1.211
Location: Cytoplasm
General function: Involved in methyltransferase activity
Specific function: tRNA (uracil-O(2)-)-methyltransferase, which catalyzes the formation of O(2)-methyluracil at position 44 (m2U44) in tRNA(Ser)

## Metabolites
S-Adenosylhomocysteine; S-Adenosylmethionine

## Gene Ontology
Function: transferase activity, transferring one-carbon groups; methyltransferase activity; catalytic activity; transferase activity

## References
PMID 9169875, PMID 14562095, PMID 14562106, PMID 17330950, PMID 17563356, PMID 18407956, PMID 18025252